A biochemical reaction

Equation:
Precorrin 2 + NAD+ <=> Sirohydrochlorin + NADH + H+

Compounds:
NAD+ (C00003, C21H28N7O14P2)
NADH (C00004, C21H29N7O14P2)
H+ (C00080, H)
Precorrin 2 (C02463, C42H48N4O16)
Sirohydrochlorin (C05778, C42H46N4O16)

Substrate-product pairs:
NAD+ / NADH (RC00001)
Precorrin 2 / Sirohydrochlorin (RC01034)

Pathways:
Porphyrin metabolism (map00860)
Metabolic pathways (map01100)
Biosynthesis of secondary metabolites (map01110)
Microbial metabolism in diverse environments (map01120)
Biosynthesis of cofactors (map01240)

Modules:
Siroheme biosynthesis, glutamyl-tRNA => siroheme (M00846)
Cobalamin biosynthesis, anaerobic, uroporphyrinogen III => sirohydrochlorin => cobyrinate a,c-diamide (M00924)

This reaction is S-adenosyl-L-methionine:uroporphyrin-III C-methyltransferase.
KEGG reaction R03947

Enzymes:
precorrin-2 dehydrogenase (EC 1.3.1.76)

Orthologs:
uroporphyrin-III C-methyltransferase / precorrin-2 dehydrogenase / sirohydrochlorin ferrochelatase (cysG, K02302): E. coli cysG
precorrin-2 dehydrogenase / sirohydrochlorin ferrochelatase (MET8, K02304): budding yeast MET8
precorrin-2 dehydrogenase (sirC, K24866)

Comment:
multifunctional enzyme: siroheme synthase: precorrin-2 dehydrogenase (R03194+R03947+R02864)
following after R03194, subsequently R02864

Cross-references:
RHEA: 15616
